Reaction: D-alanyl-D-alanine (MNXM1364010) + Two linked disacharide pentapeptide and tripeptide murein units (uncrosslinked, middle of chain) (MNXM738663) = Two linked disacharide pentapeptide murein units (uncrosslinked, middle of chain) (MNXM741014) + H2O (WATER)
Mass and charge balanced.
Compounds:
- D-alanyl-D-alanine (MNXM1364010; chebi:57822), C6H12N2O3, charge 0, SMILES C[C@@H]([NH3+])C(=O)N[C@H](C)C(=O)[O-]
- Two linked disacharide pentapeptide and tripeptide murein units (uncrosslinked, middle of chain) (MNXM738663; biggM:murein5p3p), C74H114N14O40, charge -4, SMILES CC(=O)NC1=COC(CO)C(OC2OC(CO)C(OC3OC(CO)C(OC4OC(CO)C(O)C(O)C4NC(C)=O)C(OC(C)C(=O)NC(C)C(=O)NC(CCC(=O)[O-])C(=O)NC(CCCC([NH3+])C(=O)[O-])C(=O)[O-])C3NC(C)=O)C(O)C2NC(C)=O)C1OC(C)C(=O)NC(C)C(=O)NC(CCC(=O)[O-])C(=O)NC(CCCC([NH3+])C(=O)[O-])C(=O)NC(C)C(=O)NC(C)C(=O)[O-]
- Two linked disacharide pentapeptide murein units (uncrosslinked, middle of chain) (MNXM741014; biggM:murein5p5p), C80H124N16O42, charge -4, SMILES CC(=O)NC1=COC(CO)C(OC2OC(CO)C(OC3OC(CO)C(OC4OC(CO)C(O)C(O)C4NC(C)=O)C(OC(C)C(=O)NC(C)C(=O)NC(CCC(=O)[O-])C(=O)NC(CCCC([NH3+])C(=O)[O-])C(=O)NC(C)C(=O)NC(C)C(=O)[O-])C3NC(C)=O)C(O)C2NC(C)=O)C1OC(C)C(=O)NC(C)C(=O)NC(CCC(=O)[O-])C(=O)NC(CCCC([NH3+])C(=O)[O-])C(=O)NC(C)C(=O)NC(C)C(=O)[O-]
- H2O (WATER; mnx:WATER), H2O, charge 0, SMILES [H]O[H]

The same reaction in each source database:
- BiGG: D-Alanyl-D-alanine + Two linked disacharide pentapeptide and tripeptide murein units (uncrosslinked, middle of chain) = H2O H2O + Two linked disacharide pentapeptide murein units (uncrosslinked, middle of chain)

Names: Murein L,D-carboxypeptidase (murein5p5p) (periplasm); muramoyltetrapeptide carboxypeptidase
EC numbers: 3.4.17.13 (muramoyltetrapeptide carboxypeptidase)
Source identifiers: BiGG MLDCP2App
MetaNetX MNXR152206
